Reaction: L-glutamate:[L-glutamyl-carrier protein] ligase (AMP-forming)
KEGG reaction R12730

Equation:
ATP + L-Glutamate + Peptidyl-carrier protein <=> AMP + Diphosphate + L-Glutamyl-[peptidyl-carrier protein]

Compounds:
ATP (C00002, C10H16N5O13P3)
Diphosphate (C00013, H4P2O7)
AMP (C00020, C10H14N5O7P)
L-Glutamate (C00025, C5H9NO4)
Peptidyl-carrier protein (C21097, HSR)
L-Glutamyl-[peptidyl-carrier protein] (C22367, C5H8NO3SR)

Enzymes:
L-glutamate---[L-glutamyl-carrier protein] ligase (EC 6.2.1.68)

Comment:
two-step reaction (see R12728+R12729)

Cross-references:
RHEA: 62455
